hsa-miR-361-3p
Homo sapiens, DIANA-TarBase

Experimentally supported targets (133):
AARS1, ABCC8, ACADVL, ACTR1B, AHNAK, ANAPC2, ANO6, AP2A1, APH1A, ARHGDIA, ARID1B, ATN1, ATXN1L, B2M, BCOR, BNIP1, BRD2, BSDC1, BTBD10, C1RL, CACUL1, CADM1, CAPZB, CCNL2, CDR2,
CHCHD2, COL6A2, COX6C, CTPS1, CUL4B, CYB5R3, CYTH3, DDX3X, DDX54, DNMT1, DOCK9, DOT1L, DUSP2, EIF3D, EIF4E2, ELAVL1, ELF3, FBXL19, FOXP1, FUBP1, G3BP1, GABARAPL1, GAS1, GAS6, GCH1,
GNA12, GPNMB, H3C15, HERC2, HSPA5, INO80D, KMT2D, KPNB1, LDHA, LENG8, MARCHF7, MRC2, MYADM, MYO19, NAMPTP1, NARS1, NFYC, NRAS, NUDT4, OAZ1, PARD6B, PCBD1, PCYT1A, PDXK, PEAK1,
PER1, PEX1, PHF1, PLBD2, POU2F2, PPP2R1A, PRR13, PRXL2A, PSAP, PTPRD, R3HDM4, RAB3D, RAI1, RAPH1, RASAL2, RBPJ, RGMB, RUNX2, SDC4, SELENOT, SERINC2, SERPINH1, SHROOM4, SIRT5, SLC25A6,
STAMBP, STC2, STX3, SZRD1, TACSTD2, TBC1D5, TENM4, TEX2, TJP1, TMED9, TNFRSF12A, TNRC6A, TP53, TP53I11, TRAM2, TRIM21, TRIM26, TRIO, TRPC4AP, TTPAL, TULP4, TUSC2, USP12, USP5, WDFY1,
ZC3H6, ZEB2, ZFP36, ZMYM4, ZNF146, ZNF317, ZNF451, ZNRF3
